Pathway figure: Transcriptome-wide identification of genes involved in Ascorbate–Glutathione cycle (Halliwell–Asada pathway) and related pathway for elucidating its role in antioxidative potential in finger millet (Eleusine coracana (L.))
Paper: Transcriptome-wide identification of genes involved in Ascorbate–Glutathione cycle (Halliwell–Asada pathway) and related pathway for elucidating its role in antioxidative potential in finger millet (Eleusine coracana (L.)). Himanshu Avashthi, et al. 3 Biotech. 2018 Dec;8(12):499. PMC6261125, Fig. 6
Automatic matches of the figure's words to Homo sapiens gene names (unchecked): SAG, LAP, LTA

Caption: Blast2GO generated KEGG pathway of ascorbate and aldarate metabolism (KEGG:00053) and Glutathione metabolism (KEGG:00480), showing involvement of ascorbate peroxidase (1.11.1.11), monodehydroascorbate reductase (1.6.5.4), glutathione reductase (1.8.1.7), and dehydroascorbate reductase (1.8.5.1) enzymes in both pathway
